MNXR203936: reaction in the MetaNetX namespace

Reaction: (R)-3-hydroxy-cis-myristol-7-eoyl-[acyl-carrier protein] (MNXM1563583) = trans-3-cis-7-myristoleoyl-[acyl-carrier protein] (MNXM1564102) + H2O (WATER)
Not balanced or not checked.
Compounds:
- (R)-3-hydroxy-cis-myristol-7-eoyl-[acyl-carrier protein] (MNXM1563583; vmhM:3hcmrs7eACP), C25H45N2O9PS*, charge -1, SMILES [*]OP(=O)([O-])OCC(C)(C)C(O)C(=O)NCCC(=O)NCCSC(=O)CC(O)CCCC=CCCCCCC
- trans-3-cis-7-myristoleoyl-[acyl-carrier protein] (MNXM1564102; vmhM:t3c7mrseACP), C25H43N2O8PS*, charge -1, SMILES [*]OP(=O)([O-])OCC(C)(C)C(O)C(=O)NCCC(=O)NCCSC(=O)CC=CCCC=CCCCCCC
- H2O (WATER; mnx:WATER), H2O, charge 0, SMILES [H]O[H]

The same reaction in each source database:
- VMH 3HAD141: (R)-3-hydroxy-cis-myristol-7-eoyl-[acyl-carrier protein] => Water + trans-3-cis-7-myristoleoyl-[acyl-carrier protein]
